Pathway: L-cysteine biosynthesis
Organism: Xanthomonas campestris pv. campestris (strain 8004)

Class: Amino-acid biosynthesis

Sub-pathway: L-cysteine from L-serine
Step 1 of 2: Serine O-succinyltransferase, gene metX (XC_1889), UniProt Q4UVH1, EC 2.3.1.-
  succinyl-CoA + L-serine = O-succinyl-L-serine + CoA [RHEA:52820]
  Location: Cytoplasm
  Function: Transfers a succinyl group from succinyl-CoA to L-serine, forming succinyl-L-serine.
  Evidence for the pathway: by sequence model
